EC 2.4.1.144: beta-1,4-mannosyl-glycoprotein 4-beta-N-acetylglucosaminyltransferase (BRENDA) (part 4 of 4)
Reaction: UDP-N-acetyl-D-glucosamine + beta-D-mannosyl-R = UDP + 4-(N-acetyl-beta-D-glucosaminyl)-beta-D-mannosyl-R

Deng, Q.; Yin, N.; Chen, Y.; Shan, N.; Liu, X.; Qi, H. Downregulated N-acetylglucosaminyltransferase III is involved in attenuating trophoblast migration and invasion under hypoxia-reoxygenation condition (2019), J. Matern. Fetal. Neonatal. Med., 32, 2369-2375 .
Organisms: Homo sapiens
Protein: MGAT3 (Q09327)
Natural substrates and products: UDP-N-acetyl-alpha-D-glucosamine + beta-D-GlcNAc-(1->2)-alpha-D-Man-(1->3)-[beta-D-GlcNAc-(1->2)-alpha-D-Man-(1->6)]-beta-D-Man-(1->4)-beta-D-GlcNAc-(1->4)-beta-D-GlcNAc-N-Asn-[protein] -> UDP + beta-D-GlcNAc-(1->2)-alpha-D-Man-(1->3)-[beta-D-GlcNAc-(1->2)-alpha-D-Man-(1->6)]-[beta-D-GlcNAc-(1->4)]-beta-D-Man-(1->4)-beta-D-GlcNAc-(1->4)-beta-D-GlcNAc-N-Asn-[protein]
Function: malfunction (downregulated N-acetylglucosaminyltransferase III is involved in attenuating trophoblast migration and invasion under hypoxia-reoxygenation condition. Excessive oxidative stress can decrease GnT-III expression in trophoblast and the decreased expression of GnT-III may be involved in the development of preeclampsia. Clinical characteristics of preeclampsia group comparedwith normal pregnancy group, overview); metabolism (GnT-III is considered to be a key glycosyltransferase in the N-glycan biosynthetic pathway because the introduction of the bisecting GlcNAc residue suppresses further processing and elongation of the N-glycans catalyzed by GnT-V. So, in the tumor context, GnT-III and GnT-V have generally a dual role where GnT-III acts as metastases suppressors whereas GnT-V is associated with increased malignancy and metastasis); physiological function (N-acetylglucosaminyltransferases III (GnT-III) is one of the most important N-glycosyltransferases encoded by the MGAT3 gene. GnT-III catalyzes the addition of GlcNAc via b1-4 linkage to the b-mannose of the mannosyl core of N-glycans. N-acetylglucosaminyltransferase III (GnT-III) is correlated with tumor invasion and metastasis. GnT-III is an important regulator at the maternal-fetal interface during early pregnancy)
Source tissue: chorionic villus; cytotrophoblast; decidua; HTR-8/SVneo cell (decreased expression of GnT-III in H/R-exposed HTR8/SVneo cells, and the invasive and migratory abilities of HTR8/SVneo cells were attenuated, too); human first trimester villous tissues from normal pregnancies and third trimester placentas from pregnancies with or without preeclampsia (PE) are used for the detection of GnTIII expression; placenta (enzyme GnT-III is strongly expressed in cytotrophoblast (CTBs), syncytiotrophoblast (STBs), and the trophoblast columns (TCs) of human placental villi, and decidual cells in maternal decidua. The expression of GnT-III is decreased in preeclampsia placentas compared with the normal control placentas); syncytiotrophoblast; trophoblast
Names used: GnT-III; N-acetylglucosaminyltransferase III